Pathway figure: Microbial production of kynurenic acid using Yarrowia lipolytica yeast growing on crude glycerol and soybean molasses
Paper: The microbial production of kynurenic acid using Yarrowia lipolytica yeast growing on crude glycerol and soybean molasses. Magdalena Rakicka-Pustułka, et al. Front Bioeng Biotechnol. 2022;10:936137. PMC9428254, F1

Caption: Metabolic pathway of tryptophan degradation to kynurenic acid in yeast (dashed line means multistage conversions; solid line means single-stage reactions).
